Enzyme: mycothione reductase
EC 1.8.1.15
Class: Oxidoreductases > Acting on a sulfur group of donors > With NAD+ or NADP+ as acceptor
Systematic name: mycothiol:NAD(P)+ oxidoreductase
Also called: mycothiol-disulfide reductase

[Reaction]
- 2 mycothiol + NAD(P)+ = mycothione + NAD(P)H + H+

[Reactions in KEGG]
- 2 Mycothiol + NAD+ <=> Mycothione + NADH + H+ (R06289)
- 2 Mycothiol + NADP+ <=> Mycothione + NADPH + H+ (R06290)
- 2 Mycothiol + NAD+ <=> Mycothione + NADH + H+ (R05715)
- 2 Mycothiol + NADP+ <=> Mycothione + NADPH + H+ (R05716)

[Substrates]
- mycothiol; NAD+; NADP+

[Products]
- mycothione; NADH; NADPH; H+

[Comment]
- Contains FAD. No activity with glutathione, trypanothione or coenzyme A as substrate.

[Orthologs]
- mycothione reductase (mtr, K17883)

[History]
- EC 1.8.1.15 created 2002

[References]
- Patel MP and Blanchard JS. Expression, purification, and characterization of Mycobacterium tuberculosis mycothione reductase. Biochemistry 38:11827-33 (1999) PMID:10512639
- Patel MP and Blanchard JS. Mycobacterium tuberculosis mycothione reductase: pH dependence of the kinetic parameters and kinetic isotope effects. Biochemistry 40:5119-26 (2001) PMID:11318633
